NR1I3 (nuclear receptor subfamily 1 group I member 3)
Homo sapiens, TRRUST v2

Content: regulatory links found by sentence-based text mining and checked by hand

Activated targets (2):
- UGT1A1 (UDP glucuronosyltransferase family 1 member A1): PMID 18172616, 11343253
- CYP2B6 (cytochrome P450 family 2 subfamily B member 6): PMID 19702527, 19928584

Targets, direction not stated (1):
- CYP2C9 (cytochrome P450 family 2 subfamily C member 9): PMID 15919766, 16749864
